alpha-L-fucosyl-(1->2)-beta-D-galactosyl group (Homo sapiens): relations recorded in HumanCyc
Pathway Commons derived these pairs by rule from the database's reactions. Any PMIDs belong to those reactions, and may not test the pair.

alpha-L-fucosyl-(1->2)-beta-D-galactosyl group is produced from N-acetyl-alpha-D-galactosaminyl-(1->3)-[alpha-L-fucosyl-(1->2)]-beta-D-galactose derivative.
alpha-L-fucosyl-(1->2)-beta-D-galactosyl group is used to produce N-acetyl-alpha-D-galactosaminyl-(1->3)-[alpha-L-fucosyl-(1->2)]-beta-D-galactose derivative; UDP(3-).
alpha-L-fucosyl-(1->2)-beta-D-galactosyl group reacts with UDP-N-acetyl-alpha-D-galactosamine(2-); UDP-alpha-D-galactose(2-).